6-Hydroxyprotopine (cpd03086) in ModelSEED biochemistry

formula C20H19NO6, charge 0, mass 369.0; SMILES CN1Cc2c(ccc3c2OCO3)CC(=O)c2cc3c(cc2CC1O)OCO3; InChIKey QRZCXUNTBXMAPR-UHFFFAOYSA-N

Synonyms: 10-hydroxyprotopine; 6-hydroxy-7-methyl-2,3:9,10-bis[methylenebis(oxy)]-7,13a-secoberbin-13a-one; 8-hydroxy-7-methyl-6,8,9,16-tetrahydrobis[1,3]benzodioxolo[4,5-c:5',6'-g]azecin-15(7H)-one

KEGG C05190; MetaCyc 6-HYDROXYPROTOPINE; ChEBI 17104

Formed in:
- NADPH + O2 + H+ + Protopine => H2O + NADP + 6-Hydroxyprotopine (rxn03214, EC 1.14.13.55)
- O2 + Protopine + reduced [NADPH--hemoprotein reductase] <=> H2O + H+ + 6-Hydroxyprotopine + oxidized [NADPH--hemoprotein reductase] (rxn49492)
Consumed in:
- 6-Hydroxyprotopine => 2 H2O + Dihydrosanguinarine (rxn03216)
- 6-Hydroxyprotopine <=> Dihydrosanguinarine (rxn06767)